Reaction: H2O + Geranylgeranyl diphosphate <-> Diphosphate + (6E,10E)-Geranyllinalool (SABIO-RK)

Zea mays: geranyllinalool synthase (EC 4.2.3.144), TPS2 (Q29VN2). Source: Characterization of Biosynthetic Pathways for the Production of the Volatile Homoterpenes DMNT and TMTT in Zea mays (PMID 27662898).
  H2O + Geranylgeranyl diphosphate => (6E,10E)-Geranyllinalool + Diphosphate